Pathway: AMP biosynthesis via salvage pathway
Organism: Saccharophagus degradans (strain 2-40 / ATCC 43961 / DSM 17024)

Class: Purine metabolism

Sub-pathway: AMP from ADP
Step 1 of 1: Adenylate kinase, gene adk (Sde_2235), UniProt Q21II4, EC 2.7.4.3
  AMP + ATP = 2 ADP [RHEA:12973]
  Location: Cytoplasm
  Evidence for the pathway: by sequence model
